(E)-hexylphenazolone = (Z)-hexylphenazolone
Rhea reaction RHEA:89019

Left side:
- (E)-hexylphenazolone: CHEBI:747678; formula C16H19NO2, charge 0
Right side:
- (Z)-hexylphenazolone: CHEBI:747679; formula C16H19NO2, charge 0
Status: approved, chemically balanced.
Comment: This reaction can occur spontaneously.
Specific form of: an (E)-alkylphenazolone = an (Z)-alkylphenazolone (RHEA:88371)

Literature: PMID:34099916
